Nrf2 signaling pathway
Advances in Nrf2 Signaling Pathway by Targeted Nanostructured-Based Drug Delivery Systems. Sarmistha Saha, et al. Biomedicines. 2024 Feb;12(2). PMC10887079, F1

Nrf2 signaling pathway. Keap1 homo-dimerizes via the N-terminal BTB domain under normal homeostatic conditions, and it binds to the (Cul3) E3 ligase to form the Keap1-Cul3-RBX1-E3 ligase complex, which causes Nrf2 ubiquitination. Stress causes Nrf2 to be released from the Keap1-Cul3-RBX1 complex and move into the nucleus, where it binds to the antioxidant response elements (AREs) and hetero-dimerizes with sMaf proteins to cause the transcription of ARE-driven genes

Automatic matches of the figure's words to Homo sapiens gene names (unchecked): RBX1, CUL3, KEAP1
